Relations of Homo sapiens GYS2 in Comparative Toxicogenomics Database, through Pathway Commons
This database curates links between chemicals and genes. Its gene-to-gene pairs are inferred by rule, often only because both genes are linked to the same chemical, so the cited papers may not show a direct effect.

GYS2 is affected by 17beta-estradiol [PMID 19484750, 20106945, 32145629]; 2,3,7,8-tetrachlorodibenzodioxine [PMID 19770486, 20106945, 21215274, 21724226, 22539624, 26159488 and 3 more]; 4,4'-sulfonyldiphenol [PMID 28946120, 31121516]; CGP 52608 [PMID 28238834]; O-methyleugenol [PMID 32234424]; aflatoxin B1 [PMID 19770486, 20106945, 27153756]; benzo[a]pyrene [PMID 19770486, 20106945, 21839799, 32234424]; bisphenol A [PMID 30208560, 31121516, 34947998]; bisphenol F [PMID 31121516]; butanal [PMID 26079696]; cisplatin [PMID 27392435]; cyclosporin A [PMID 19224547, 19770486, 20106945]; endosulfan [PMID 26159488]; obeticholic acid [PMID 27939613]; p-Coumaric acid [PMID 34342938]; p-coumaric acid [PMID 34342938]; paracetamol [PMID 18544908, 29067470, 29246445]; pentanal [PMID 26079696]; perfluorononanoic acid [PMID 32588087]; procyanidin B1 [PMID 34342938]; sodium arsenite [PMID 29301061, 29361514, 37682722].
GYS2 is in a complex with RORA.